The Gap Junction-forming Connexin (Connexin) Family (TC 1.A.24)
============================================================

Transporter Classification Database family. Class 1: Channels/Pores; subclass 1.A: α-Type Channels. Superfamily: Tetraspan Junctional Complex Protein or MARVEL (4JC) Superfamily.

Gap junctions, found in the plasma membranes of vertebrate animal cells, consist of clusters of closely packed pairs of transmembrane channels, the connexons, through which small molecules diffuse between neighboring cells (Zhou and Jiang 2014). The connexons consist of homo- or heterohexameric arrays of connexins (Cxs), and the connexon in one plasma membrane docks end-to-end with a connexon in the membrane of a closely opposed cell. The hemichannel is made of six connexin subunits (Kar et al., 2012). The properties and possible functions of unpaired connexin and pannexin hemichannels and the implications this has for a variety of events, such as cell death, glutamate release, oxidative stress, cortical spreading depression, that occur during an ischemic insult and may affect its outcome, have been reviewed (Bargiotas et al. 2009). The two connexons are docked by interdigitated, anti-parallel beta strands across the extracellular gap. The second extracellular loop guides selectivity in docking between connexons formed by different isoforms (Kovacs et al. 2007). There is considerably more sequence variability of the N-terminal portion of E2; possibly this region dictates connexon coupling. Structure/function relationships for connexins have been reviewed (Beyer and Berthoud 2017). The roles of connexin hemichannels in normal cochlear function and in promoting hearing loss have been reviewed (Verselis 2017). Connexin-mediated cell communication in the kidney presents a potential therapeutic target for intervention of diabetic kidney disease (Price et al. 2020). Both connexins and pannexins contribute to the induction and spreading of orofacial pain (Li et al. 2020). Cxs may play a role in preeclampsia, and ROS and RNS may alter Cxs-formed channels (Rozas-Villanueva et al. 2020). Connexins have been linked to cancers, cardiac and brain disorders, chronic lung and kidney conditions and wound healing processes (Nalewajska et al. 2020). Gap junction liposomes have been used for efficient delivery of chemotherapeutics to solid tumors (Trementozzi et al. 2020). Connexins may play a role in spinal cord injury, and Cx-specific inhibitors that may be useful for treatment are known (Abou-Mrad et al. 2020). Over-activated hemichannels may be targets for drugs treating human diseases (Retamal et al. 2021). In fact, screens for inhibitors of Cx43 hemichannel function have revealed several candidates (Soleilhac et al. 2021). Endothelial cell Cxs regulate physiological and pathological angiogenesis through canonical and noncanonical functions (Haefliger et al. 2022). Ca2+-dependent and Ca2+-independent calmodulin binding to the cytoplasmic loop of gap junction connexins has been described (Tran et al. 2023). Connexin hemichannel blockade by abEC1.1 disrupts glioblastoma progression, suppresses invasiveness, and reduces hyperexcitability in preclinical models (Donati et al. 2025).

Over 15 connexin subunit isoforms are known. They vary in size between about 25 kDa and 60 kDa. They have four putative transmembrane α-helical spanners, and direct experimental evidence favors the α-helical folding of at least two of these TMSs. Connexins are similar in sequence and are designated connexins α1-8 and β1-6. Low resolution structural data are available for a gap junction membrane channel. A dodecameric channel is formed by the end-to-end docking of two hexamers, each displaying 24 TMSs (4 α-helical TMSs per connexin subunit) (Bosco et al., 2011). Gap junctional channels are parts of multiprotein complexes (Hervé et al., 2011). Regulation of cardiovascular connexins have been reviewed (Meens et al. 2013). The proteins interacting with Cx43, the most prevalent connexin (TC# 1.A.24.1.1; the rat and human orthologs are 98 % identical), include: c-Src (TC#1.A.23.1.12; P12931), ZO-1 (8.A.24.1.9; Q07157), drebrin (TC#; DBN1; Q16643), CIP85 (TC# 8.A.87.1.5; Q96HU1) and CCN3 (8.A.87.1.6; P48745), as well as feedback between gap junctions, adherens junctions (N-cadherin and catenins) and the cytoskeleton (microtubules and actin) (Giepmans 2006). Genome-wide characterization of gap junction (connexin and pannexin) genes in turbot (Scophthalmus maximus L.) with respect to evolution and immune response following Vibrio anguillarum infection has been published (Cai et al. 2022). Connexins and pannexins connect the external environment with the cytoplasm of the cell, but only connexins are able to link two cells together, allowing transport from one cell to another (Roterman et al. 2022). Connexins play roles in fibrosis, epithelial-mesenchymal transitions, and wound healing (Li et al. 2023). Calcium regulates connexin hemichannels (Bayraktar et al. 2024). Connexin channels and hemichannels are modulated differently by charge reversal at residues forming the intracellular pocket (Villanelo et al. 2024).

Connexin channels have been reconstituted in unilamellar phospholipid vesicles from purified rat liver connexin 43. The vesicles were shown to be permeable to sucrose and the dye, lucifer yellow, and channel activity was reversibly inhibited by phosphorylation of connexin 43 by mitogen-activated protein (MAP) kinase. Other kinases may also effect inhibition. Gating of connexin 43 channels may therefore be regulated by phosphorylation of the connexin subunit in vivo. However, the cytoplasmic tails differ considerably in the size and amino acid sequence for different connexins and are predicted to be involved in the channel open and closed conformations. A ball and chain model for hemichannel conformational changes has been proposed for some connexins (e.g., Cx43) with large cytoplasmic tails (Liu et al., 2006). The tail folds into a ball or 'gating particle' and binds to the cytoplasmic loop domain, leading to channel closure (Liu et al., 2006). The involvement of lymphatic connexins and pannexins in health and disease has been reviewed (Ehrlich et al. 2021). Ephaptic coupling is a mechanism of conduction reserve during reduced gap junction coupling (Lin et al. 2022). Pannexin1, Connexin32, and Connexin43 in spotted sea bass (Lateolabrax maculatus are important neuro-related immune response genes involved in inflammation-induced ATP release (Sun et al. 2022). The role of ATP release through connexin hemichannels during neurulation has been discussed (Tovar et al. 2023). Channel-dependent and independent roles of connexins in fibrosis and wound healing has been examined (Li et al. 2023). A lack of canonical activities of connexins in highly aggressive human prostate cancer cells has been documented (Asencio et al. 2024).

Different connexins may exhibit differing specificities for solutes. For example, adenosine passed about 12-fold better through channels formed by Cx32 while AMP and ADP passed about 8-fold better, and ATP greater than 300-fold better, through channels formed by Cx43. Thus, addition of phosphate to adenosine appears to shift its relative permeability from channels formed by Cx32 to channels formed by Cx43. This may have functional consequence because the energy status of a cell could be controlled via connexin expression and channel formation (Goldberg et al., 2002). The relationship between redox signaling and Cxs has shown that redox signaling molecules (e.g., hydrogen peroxide (H2O2) and nitric oxide (NO)) affect Cxs-based channel function while the opening of Cx channels also triggers the transfer of various redox-related metabolites (e.g., reactive oxygen species, glutathione, nicotinamide adenine dinucleotide and NO). On the basis of this evidence, Zhang et al. 2021 proposed the existence of redox-Cxs crosstalk. Connexin hemichannels are candidate targets for cardioprotective and anti-arrhythmic treatments (Leybaert et al. 2023). A pore locus in the E1 domain differentially regulates Cx26 and Cx30 hemichannel function (Sanchez et al. 2024).

Connexin channels allow the passage of ions and other biomolecules smaller than ~ 1 kDa, thereby synchronizing the cells both electrically and metabolically. Cxs are expressed in all retinal cell types, and the diversity of Cx isoforms involved in the assembly of the channels provides a functional syncytium required for visual transduction. Ponce-Mora et al. 2023 summarized the knowledge regarding Cx biology in retinal tissues and discuss how Cx dysfunction is associated with retinal disease pathophysiology. Although the contribution of Cx deficiency to retinal degeneration is not well understood, recent findings present Cx as a potential therapeutic target. Gap junction mediated bioelectric coordination is required for slow muscle development, organization, and function (Lukowicz-Bedford et al. 2023). The mechanisms of connexin channel inhibition by mefloquine and 2-aminoethoxydiphenyl borate have been investigated (Lavriha et al. 2024). Astrocytes connexins and pannexins play roles in response to acute brain injury (Tichauer and Rovegno 2025).

Connexin hemichannels are members of the eukaryotic large-pore channel family that mediate permeation of both atomic ions and small molecules between the intracellular and extracellular environments. The conventional view is that their pore is a large passive conduit through which both ions and molecules diffuse in a similar manner. In stark contrast to this notion, Gaete et al. 2024 demonstrated that the permeation of ions and of molecules in connexin hemichannels can be uncoupled and differentially regulated. Human connexin mutations that produce pathologies and were previously thought to be loss-of-function mutations due to the lack of ionic currents are still capable of mediating the passive transport of molecules with kinetics close to those of wild-type channels. This molecular transport displays saturability in the micromolar range, selectivity, and competitive inhibition, properties that are tuned by specific interactions between the permeating molecules and the N-terminal domain that lies within the pore - a general feature of large-pore channels. Gaete et al. 2024 proposed that connexin hemichannels and, likely, other large-pore channels, are hybrid channel/transporter-like proteins that might switch between these two modes to promote selective ion conduction or autocrine/paracrine molecular signaling in health and disease processes.

There are about 20 isoforms of connexin proteins, each forming channels with distinct channel properties (Ayad et al., 2006). Moreover, connexins can form both homomeric and heteromeric connexin channels. Two homomeric channels may have different permeability properties that differ from those of the heteromeric channels including both proteins (see 1.A.24.1.3; Ayad et al., 2006). Connexin23 has only 4 conserved cysteines in the extracellular domain, but they still form hemichannels (Iovine et al., 2008) A robust and updated classification of the human 4 TMS protein complement has appeared (Attwood et al. 2016). The connexin gene family is under extensive regulation at the transcriptional and post-transcriptional levels, and they undergoes numerous modifications at the protein level, including phosphorylation, which ultimately affects their trafficking, stability, and function (Aasen et al. 2018). Cx26, Cx32, and Cx43 proteins are present in human labial salivary gland biopsies (hLSGBs) in the duct and acinar cells, as well as in myoepithelial cells (Falleni et al. 2022). Gap juntional proteins, connexins and pannexins, interact with tight junctions, adhesive junctions, and cell adhesions to form a complex network that participates in cell-cell junctional organization, ATP binding, ion channel, and voltage-gated conduction (Liu et al. 2023).

Deletion or mutation of the various connexin isoforms produces distinctive phenotypes and pathologies. This observation reflects (1) the different molecular specificities, (2) the different relative magnitudes of transport rates of various compounds via these channels, and (3) the regulatory properties via these dissimilar channels. Genetic diseases indicate that the normal function of CNS myelin depends on connexin32 (Cx32) and Cx47, gap junction (GJ) proteins expressed by oligodendrocytes. GJs couple oligodendrocytes to themselves (O/O channels), astrocytes to themselves (A/A channels), and oligodendrocytes to astrocytes (O/A channels). Astrocytes and oligodendrocytes express different connexins. Cx47/Cx43 and Cx32/Cx30 efficiently form functional channels, but neither Cx47 nor Cx43 formed channels with Cx30 or Cx32 (Orthoann-Murphy et al., 2007). Cx47/Cx43 and Cx32/Cx30 channels have distinct properties and permeabilities. Cx47 mutants that cause Pelizaeus-Merzbacher-like disease do not efficiently form functional channels with Cx43, indicating that disrupted Cx47/Cx43 channels cause this disease. The mutations in connexins that give rise to disease have been summarized and discussed (Pfenniger et al. 2011). While mutations in Cx43 are mostly linked to oculodentodigital dysplasia, Cx47 mutations are associated with Pelizaeus-Merzbacher-like disease and lymphedema. Cx40 mutations are principally linked to atrial fibrillation. Mutations in Cx37 have not yet been described, but polymorphisms in the Cx37 gene have been implicated in the development of arterial disease (Molica et al. 2014).

Maeda et al. (2009) have reported the crystal structure of the gap junction channel formed by human connexin 26 (Cx26, also known as GJB2) at 3.5 Å resolution. The density map showed the two membrane-spanning hemichannels and the arrangement of the four transmembrane helices of the six protomers forming each hemichannel. The hemichannels feature a postively charged cytoplasmic entrance, a funnel, a negatively charged transmembrane pathway, and an extracellular cavity. The pore is narrowed at the funnel, which is formed by the six amino-terminal helices lining the wall of the channel, which thus determines the molecular size restriction at the channel entrance. The structure of the Cx26 gap junction channel also has implications for the gating of the channel by the transjunctional voltage (Nakagawa et al., 2010). The N-terminal half of connexin 46 appears to contain the core elements of the pore and voltage gates (Kronengold et al., 2012).

Research has revealed a multilevel platform via which connexins (Cxs) and pannexins (Panxs) can influence the following cellular functions within a tissue: (1) Cx gap junctional channels (GJCs) enable direct cell-cell communication of small molecules, (2) Cx hemichannels and Panx channels can contribute to autocrine/paracrine signaling pathways, and (3) different structural domains of these proteins allow for channel-independent functions, such as cell-cell adhesion, interactions with the cytoskeleton, and the activation of intracellular signaling pathways. Decrock et al. 2015 discuss their multifaceted contributions to brain development and specific processes in the NGVU, including synaptic transmission and plasticity, glial signaling, vasomotor control, and blood-brain barrier integrity in the mature CNS. Connectosomes, cell-derived lipid vesicles that contain functional gap junction channels and encapsulate molecular cargos, have been used to deliver cargos such as drugs into the cytoplasm of a cell (Gadok et al. 2016).

Connexins (Cx) contain both highly ordered domains (i.e., 4 transmembrane domains) and primarily unstructured regions (i.e., N- and C-terminal domains). The C-terminal domains vary in length and amino acid composition from the shortest on Cx26 to the longest on Cx43. With the exception of Cx26, the C-terminal domains contain multiple sites for posttranslational modification (PTM) including serines (S), threonines (T), and tyrosines (Y) for phosphorylation as well as cysteines (C) for S-nitrosylation. These PTMs are critical for regulating cellular localization, protein-protein interactions, and channel functionality (Lohman et al. 2016). The latest advances in the channel-dependent and independent roles of connexins in fibrosis, the EMT, and wound healing hae been reviewed. (Li et al. 2023).

Fatty acids (FAs) have effects on connexin- and pannexin-based channels. FAs regulate diverse cellular functions, including the activities of connexin (Cx) and Panx channels which form hexameric hemichannels (HCs), which assemble into dodecameric gap junction channels (GJCs). It has been shown that FAs decrease GJC-mediated cell-cell communication. Changes in GJCs mediated by FAs have been associated with post-translational modifications (e.g., phosphorylation), and seem to be directly related to chemical properties of FAs (Puebla et al. 2017).

Connexins participate in the generation of intercellular calcium waves, in which calcium-mediated signaling responses spread to contiguous cells through gap junction to transmit calcium signaling throughout the airway epithelium. Pannexins in the nasal mucosa contribute not only to ciliary beat modulation via ATP release, but also regulation of mucus blanket components via H2O efflux. The synchronized roles of pannexin and connexin may allow effective mucociliary clearance in nasal mucosa (Ohbuchi and Suzuki 2018).

Gadok et al. 2016 have developed 'connectosomes', cell-derived lipid vesicles that contain functional gap junction channels and encapsulate molecular cargos. They showed that these vesicles form gap junctions with cells, opening a direct and efficient route for the delivery of molecular cargo to the cellular cytoplasm. Specifically, they demonstrated that using gap junctions to deliver doxorubicin reduces the therapeutically effective dose of the drug by more than an order of magnitude (Gadok et al. 2016). Single-domain antibodies on connectosomes allows gap junction-mediated drug targetting to specific cell types (Gadok et al. 2018). An overview of connexin biology, including their synthesis and degradation, their regulation and interactions, and their involvement in cardiac pathophysiology, including their involvement in myocardial ischemia/reperfusion injury, cardiac fibrosis, gene transcription and signaling regulation have been reviewed (Rodríguez-Sinovas et al. 2021).

Connexins have been implicated in cancer biology for their context-dependent roles that can either promote or suppress cancer cell functions. They are able to modulate many aspects of cellular metabolism including the intercellular coupling of nutrients and signaling molecules (Jones and Bodenstine 2022). During cancer progression, changes to substrate utilization occur to support energy production and biomass accumulation. This results in metabolic plasticity that promotes cell survival and proliferation, and can impact therapeutic resistance (Jones and Bodenstine 2022).

Proteomic analyses of developing and mature nervous systems have identified hundreds of Connexin-associated proteins, with overlapping and distinct representation during development and adulthood. The identified protein classes span cell adhesion molecules, cytoplasmic scaffolds, vesicular trafficking, and proteins usually associated with the post synaptic density (PSD) of chemical synapses. Using circuits with stereotyped electrical and chemical synapses, Michel et al. 2024 defined molecular sub-synaptic compartments of electrical synapse density (ESD) localizing proteins. The authors found molecular heterogeneity amongst electrical synapse populations. The synaptic intermingling of electrical and chemical synapse proteins reveal a new complexity of electrical synapse molecular diversity and highlight a novel overlap between chemical and electrical synapse proteomes. Of note, human homologs of the electrical synapse proteins are associated with autism, epilepsy, and other neurological disorders, providing a novel framework towards understanding neuro-atypical states (Michel et al. 2024).

The transport reaction catalyzed by connexin gap junctions is:

Small molecules (cell 1 cytoplasm) Small molecules (cell 2 cytoplasm)

Small molecules include small proteins, cyclic nucleotides, chemotherapeutics and small RNAs.